Pathway: lactose degradation
Organism: Streptococcus pneumoniae (strain JJA)

Class: Carbohydrate metabolism

Sub-pathway: D-galactose 6-phosphate and beta-D-glucose from lactose 6-phosphate
Step 1 of 1: 6-phospho-beta-galactosidase, gene lacG (SPJ_1102), UniProt C1CEE7, EC 3.2.1.85
  a 6-phospho-beta-D-galactoside + H2O = D-galactose 6-phosphate + an alcohol [RHEA:24568]
  Evidence for the pathway: by sequence model
